Chloral Hydrate
Homo sapiens, Comparative Toxicogenomics Database, MeSH D002697

Interactions in context:
- [Chloral Hydrate results in decreased activity of ALDH2 protein] which results in decreased metabolism of Nitroglycerin (PMID 18272654)
- Chloral Hydrate inhibits the reaction [gamma-Aminobutyric Acid results in increased activity of GABBR1 protein] (PMID 10683198)
- Chloral Hydrate promotes the reaction [gamma-Aminobutyric Acid results in increased activity of [GABRA2 protein binds to GABRB1 protein]] (PMID 10683198)
- Chloral Hydrate promotes the reaction [Glycine Agents results in increased activity of GLRA1 protein] (PMID 10683198)
- Chloral Hydrate inhibits the reaction [SLC2A1 protein results in increased transport of Glucose] (PMID 18455367)
